EC 1.7.2.9: hydroxylamine oxidase

Reaction catalysed:
- hydroxylamine + 3 Fe(III)-[cytochrome c] = nitric oxide + 3 Fe(II)-[cytochrome c] + 3 H(+)
Other names: HOX; HOX2
Comments:
- The enzyme, characterized from the anaerobic ammonium-oxidizing (anammox) bacterium Kuenenia stuttgartiensis, is very similar to EC 1.7.2.6.
- Both enzymes are homotrimeric enzymes in which each subunit contains seven c-type hemes and one specialized P460-type heme that is bound to a tyrosine residue in an adjacent subunit.
- However, this enzyme catalyzes only the 3 electron oxidation of hydroxylamine, forming nitric oxide, and is not capable of performing further oxidation to form nitrite.
Class: Oxidoreductases (EC 1.-.-.-) > Acting on other nitrogenous compounds as donors (EC 1.7.-.-) > With a cytochrome as acceptor (EC 1.7.2.-)
Rhea reactions: hydroxylamine + 3 Fe(III)-[cytochrome c] = nitric oxide + 3 Fe(II)-[cytochrome c] + 3 H(+) (RHEA:45036)
Cofactors recorded on its proteins: heme c (2)

Swiss-Prot proteins (2 in 2 organisms):
- Kuenenia stuttgartiensis: hao (Q1PX48)
- Nitrosomonas europaea (strain ATCC 19718 / CIP 103999 / KCTC 2705 / NBRC 14298): hao1 (Q50925)
